Regulon: CPAR2_402070 regulon
Organism: Candida parapsilosis CDC317
Source: YEASTRACT+ (part 2 of 2)
Targets: 3218 genes: 0 with DNA binding evidence, 3218 with expression evidence, 0 with both
Sign: positive means that the factor raises the gene's expression
Systematic name: CPAR2_402070

FPH1, GAD1, GAL1, GAL10, GAL102, GAL7, GAP2, GAT1, GCN3, GCN4, GCV1, GDX1, GRP2, HDX1, HGT10, HIP1, HIS3, HIS4, HIS5, HOM3, ILV2, ILV3, LEU4, LEU42, LPG20,
LYS1, MLT1, MNX1, MNX2, MNX3, NAR1, NCE103, NTC1, NUC1, OLE1, OYE32, PCL5, PDC11, PGA23, PGA30, PGA62, PHO15, RHD3, RPO21, SADH, SOU2, THR1, TNA1, TPO3, TRP2,
TRP4, TRP5, YWP1, tA(AGC)2, tA(UGC)1, tD(GUC)1, tD(GUC)2, tD(GUC)3, tD(GUC)5, tE(UUC)1, tE(UUC)3, tE(UUC)5mt, tF(GAA)1, tF(GAA)3, tH(GUG)1, tI(AAU)2, tI(GAU)1mt, tK(UUU)1, tK(UUU)3, tL(AAG)1, tL(CAA)1, tL(UAA)1, tL(UAA)3mt, tN(GUU)1, tN(GUU)2,
tN(GUU)3, tN(GUU)4mt, tP(UGG)1, tP(UGG)2, tP(UGG)3, tQ(CUG)1, tQ(UUG)4mt, tR(ACG)3mt, tR(UCU)1, tR(UCU)3, tS(AGA)1, tS(CGA)1, tS(GCU)2mt, tS(UGA)1, tT(AGU)4, tV(AAC)1, tV(AAC)3, tV(AAC)4, tV(CAC)1, tW(CCA)1

RNA-seq analysis - WT vs TF Deletion (indirect evidence; PMID 39448588). Strain CLIB214. Condition: Grown overnight in YPD (1% yeast extract, 2% peptone, 2% glucose) at 30 °C, diluted to A600 0.2 in Synthetic Complete with 0.2% complete amino acids mix (SC + AA), cultured to A600 1–1.5, then shifted to SC + AA – cysteine/methionine for 2 h. Transcription factor gene deletion. Genes positively regulated (1523):
AAC1, ALS3, ATP1, BCR1, CFL5, CPAR2_100020, PGA4, CPAR2_100120, CPAR2_100150, CPAR2_100170, CPAR2_100250, CPAR2_100320, CPAR2_100360, CPAR2_100390, HBT3, CPAR2_100550, CPAR2_100560, CPAR2_100565, CPAR2_100580, CPAR2_100610, CPAR2_100630, CPAR2_100760, CPAR2_100810, CPAR2_100820, CPAR2_100840,
CPAR2_100900, CPAR2_100900.1, CPAR2_100910, CPAR2_100940, CPAR2_100950, CPAR2_101020, CPAR2_101040, CPAR2_101050, CPAR2_101060, CPAR2_101110, CPAR2_101180, CPAR2_101240, CPAR2_101250, CPAR2_101270, CPAR2_101280, CPAR2_101320, CPAR2_101340, CPAR2_101370, CPAR2_101380, CPAR2_101430, CPAR2_101450, CPAR2_101460, CPAR2_101480, CPAR2_101510, CPAR2_101530,
CPAR2_101550, CPAR2_101580, CPAR2_101600, CPAR2_101690, CPAR2_101760, CPAR2_101840, CPAR2_101850, CPAR2_101900, CPAR2_101930, CPAR2_101960, CPAR2_102110, CPAR2_102160, CPAR2_102180, CPAR2_102190, CPAR2_102210, CPAR2_102220, CPAR2_102270, CPAR2_102280, CPAR2_102300, CPAR2_102310, CPAR2_102340, CPAR2_102390, CPAR2_102430, CPAR2_102480, CPAR2_102530,
CPAR2_102710, CPAR2_102750, CPAR2_102820, CPAR2_102840, CPAR2_102990, CPAR2_103050, CPAR2_103090, CPAR2_103220, CPAR2_103230, CPAR2_103350, CPAR2_103370, CPAR2_103500, CPAR2_103520, CPAR2_103560, CPAR2_103570, CPAR2_103590, CPAR2_103630, CPAR2_103650, HAC1, CPAR2_103750, CPAR2_103770, CPAR2_103820, CPAR2_103830, CPAR2_103850, CPAR2_103880,
CPAR2_103900, CPAR2_103950, CPAR2_103960, CPAR2_103980, CPAR2_104010, CPAR2_104020, CPAR2_104050, CPAR2_104070, CPAR2_104120, CPAR2_104130, CPAR2_104190, CPAR2_104240, CPAR2_104270, CPAR2_104280, CPAR2_104300, CPAR2_104390, CPAR2_104410, CPAR2_104430, CPAR2_104480, CPAR2_104550, CPAR2_104580, CPAR2_104620, CPAR2_104680, CPAR2_104690, CPAR2_104710,
CPAR2_104720, CPAR2_104750, CPAR2_104770, CPAR2_104870, CPAR2_104880, CPAR2_104900, CPAR2_104940, CPAR2_104950, CPAR2_105010, CPAR2_105020, CPAR2_105040, CPAR2_105080, CPAR2_105120, CPAR2_105150, CPAR2_105190, CPAR2_105210, CPAR2_105240, CPAR2_105260, CPAR2_105280, CPAR2_105300, CPAR2_105350, CPAR2_105410, CPAR2_105450, CPAR2_105500, CPAR2_105510,
CPAR2_105540, CPAR2_105580, CPAR2_105590, CPAR2_105630, CPAR2_105660, CPAR2_105680, CPAR2_105690, CPAR2_105700, CPAR2_105710, CPAR2_105730, CPAR2_105830, CPAR2_105880, CPAR2_105910, CPAR2_105940, CPAR2_105970, CPAR2_105980, CPAR2_106230, CPAR2_106240, CPAR2_106250, CPAR2_106270, CPAR2_106300, CPAR2_106350, CPAR2_106530, CPAR2_106540, CPAR2_106570,
CPAR2_106580, CPAR2_106680, CPAR2_106690, CPAR2_106710, CPAR2_106760, CPAR2_106770, CPAR2_106810, CPAR2_106860, SSA2, CPAR2_106990, CPAR2_107010, CPAR2_107060, CPAR2_107090, CPAR2_107120, CPAR2_107130, CPAR2_107140, CPAR2_107180, CPAR2_107190, CPAR2_107210, CPAR2_107260, CPAR2_107280, CPAR2_107300, CPAR2_107320, CPAR2_107330, CPAR2_107340,
CPAR2_107420, CPAR2_107470, CPAR2_107480, CPAR2_107490, CPAR2_107550, CPAR2_107590, CPAR2_107620, CPAR2_107630, CPAR2_107680, CPAR2_107750, CPAR2_107760, CPAR2_107810, CPAR2_107880, CPAR2_108000, CPAR2_108030, CPAR2_108050, CPAR2_108080, CPAR2_108090, CPAR2_108180, CPAR2_108300, CPAR2_108310, CPAR2_108350, CPAR2_108360, CPAR2_108370, CPAR2_108380,
CPAR2_108410, CPAR2_108420, CPAR2_108450, CPAR2_108480, CPAR2_108490, CPAR2_108500, CPAR2_108580, CPAR2_108590, CPAR2_108600, CPAR2_108620, CPAR2_108630, CPAR2_108660, CPAR2_108740, CPAR2_108800, CPAR2_108850, CPAR2_108860, CPAR2_108915, CPAR2_108970, CPAR2_108990, CPAR2_109060, CPAR2_109130, CPAR2_109150, CPAR2_109160, CPAR2_109190, CPAR2_109200,
CPAR2_109240, CPAR2_109250, CPAR2_109270, CPAR2_109290, CPAR2_109320, CPAR2_109340, CPAR2_109360, CPAR2_109410, CPAR2_109580, CPAR2_109630, CPAR2_109650, CPAR2_109670, CPAR2_109700, CPAR2_109720, CPAR2_109810, CPAR2_109900, CPAR2_109920, CPAR2_109950, CPAR2_109980, CPAR2_109990, CPAR2_110010, CPAR2_110030, CPAR2_110040, CPAR2_110080, CPAR2_110220,
CPAR2_110250, CPAR2_110260, CPAR2_110270, CPAR2_110290, CPAR2_110320, CPAR2_110380, CPAR2_200040, CPAR2_200050, CPAR2_200080, CPAR2_200090, CPAR2_200130, CPAR2_200180, CPAR2_200190, CPAR2_200220, CPAR2_200290, CPAR2_200300, CPAR2_200310, CPAR2_200320, CPAR2_200330, CPAR2_200360, CPAR2_200380, CPAR2_200400, CPAR2_200470, CPAR2_200640, CPAR2_200700,
CPAR2_200710, CPAR2_200720, CPAR2_200740, CPAR2_200770, CPAR2_200800, CPAR2_200850, CPAR2_200950, CPAR2_200960, CPAR2_200970, CPAR2_200990, CPAR2_201040, CPAR2_201090, CPAR2_201100, CPAR2_201340, CPAR2_201360, CPAR2_201380, CPAR2_201480, CPAR2_201530, CPAR2_201570, CPAR2_201590, CPAR2_201620, CPAR2_201660, CPAR2_201670, CPAR2_201680, CPAR2_201730,
CPAR2_201830, CPAR2_201880, CPAR2_201920, CPAR2_201970, CPAR2_202030, CPAR2_202150, CPAR2_202160, CPAR2_202170, CPAR2_202210, CPAR2_202240, CPAR2_202260, CPAR2_202310, CPAR2_202330, CPAR2_202390, CPAR2_202430, CPAR2_202500, CPAR2_202550, CPAR2_202570, CPAR2_202600, CPAR2_202610, CPAR2_202630, CPAR2_202670, CGA1, CPAR2_202700, CPAR2_202710,
CPAR2_202730, CPAR2_202740, CPAR2_202750, CPAR2_202770, CPAR2_202780, CPAR2_202800, CPAR2_202810, CPAR2_202820, CPAR2_202850, CPAR2_202860, CPAR2_202870, CPAR2_202930, CPAR2_202940, CPAR2_202950, CPAR2_202970, CPAR2_202980, CPAR2_203000, CPAR2_203010, CPAR2_203030, CPAR2_203120, CPAR2_203190, CPAR2_203200, CPAR2_203220, CPAR2_203290, CPAR2_203300,
CPAR2_203370, CPAR2_203380, CPAR2_203390, CPAR2_203470, GND1, CPAR2_203540, CPAR2_203570, CPAR2_203620, CPAR2_203690, CPAR2_203750, CPAR2_203790, CPAR2_203810, CPAR2_203820, CPAR2_203850, CPAR2_203930, CPAR2_203940, CPAR2_203950, CPAR2_203970, CPAR2_204040, CPAR2_204060, CPAR2_204080, CPAR2_204120, CPAR2_204130.1, CPAR2_204200, CPAR2_204470,
CPAR2_204570, CPAR2_204630, CPAR2_204650, CPAR2_204740, CPAR2_204760, CPAR2_204790, CPAR2_204820, CPAR2_204930, CPAR2_204940, CPAR2_204970, CPAR2_205050, CPAR2_205060, CPAR2_205130, CPAR2_205180, CPAR2_205250, CPAR2_205270, CPAR2_205300, CPAR2_205360, CPAR2_205410, CPAR2_205420, CPAR2_205430, CPAR2_205580, CPAR2_205590, CPAR2_205620, CPAR2_205640,
CPAR2_205750, CPAR2_205810, CPAR2_205910, CPAR2_206010, CPAR2_206060, CPAR2_206070, CPAR2_206080, CPAR2_206150, CPAR2_206190, CPAR2_206210, CPAR2_206270, CPAR2_206360, CPAR2_206380, CPAR2_206400, CPAR2_206420, CPAR2_206440, CPAR2_206490, CPAR2_206520, CPAR2_206530, CPAR2_206540, CPAR2_206550, CPAR2_206590, CPAR2_206690, CPAR2_206710, CPAR2_206770,
CPAR2_206790, CPAR2_206860, CPAR2_206960, CPAR2_207140, CPAR2_207150, CPAR2_207160, CPAR2_207290, CPAR2_207360, CPAR2_207370, CPAR2_207390, CPAR2_207440, CPAR2_207490, CPAR2_207520, CPAR2_207550, CPAR2_207560, CPAR2_207580, CPAR2_207620, CPAR2_207750, CPAR2_207770, CPAR2_207820, CPAR2_207880, CPAR2_207920, CPAR2_207940, CPAR2_207950, CPAR2_207970,
CPAR2_207980, CPAR2_208110, CPAR2_208230, CPAR2_208240, CPAR2_208250, CPAR2_208270, CPAR2_208280, CPAR2_208290, CPAR2_208300, CPAR2_208310, CPAR2_208330, CPAR2_208430, CPAR2_208460, CPAR2_208470, CPAR2_208480, CPAR2_208560, CPAR2_208630, CPAR2_208640, CPAR2_208650, CPAR2_208740, CPAR2_208800, CPAR2_208840, CPAR2_208870, CPAR2_208920, CPAR2_208950,
CPAR2_208960, CPAR2_209000, CPAR2_209080, CPAR2_209090, CPAR2_209110, CPAR2_209170, CPAR2_209180, CPAR2_209270, CPAR2_209310, CPAR2_209360, CPAR2_209380, CPAR2_209450, CPAR2_209490, CPAR2_209500, CPAR2_209520, CPAR2_209530, CPAR2_209540, CPAR2_209570, CPAR2_209580, CPAR2_209600, CPAR2_209650, CPAR2_209670, CPAR2_209690, CPAR2_209720, CPAR2_209740,
CPAR2_209760, CPAR2_209940, CPAR2_210000, CPAR2_210010, CPAR2_210030, CPAR2_210100, CPAR2_210110, CPAR2_210130, CPAR2_210140, CPAR2_210150, CPAR2_210160, CPAR2_210170, CPAR2_210180, CPAR2_210200, CPAR2_210220, CPAR2_210270, CPAR2_210280, CPAR2_210310, CPAR2_210380, CPAR2_210410, CPAR2_210460, CPAR2_210540, CPAR2_210730, CPAR2_210760, CPAR2_210870,
CPAR2_210920, CPAR2_210930, CPAR2_210970, CPAR2_210980, CPAR2_210990, CPAR2_211030, CPAR2_211050, CPAR2_211160, CPAR2_211190, CPAR2_211200, CPAR2_211210, CPAR2_211220, CPAR2_211260, CPAR2_211280, CPAR2_211290, CPAR2_211310, CPAR2_211360, CPAR2_211380, CPAR2_211450, CPAR2_211550, CPAR2_211570, CPAR2_211580, CPAR2_211590, CPAR2_211600, IDH2,
CPAR2_211630, CPAR2_211690, CPAR2_211700, CPAR2_211750, CPAR2_211780, CPAR2_211800, CPAR2_211940, CPAR2_211990, CPAR2_212000, CPAR2_212010, CPAR2_212050, CPAR2_212100, CPAR2_212110, CPAR2_212130, CPAR2_212150, CPAR2_212160, CPAR2_212170, CPAR2_212190, CPAR2_212200, CPAR2_212220, CPAR2_212250, CPAR2_212260, CPAR2_212300, CPAR2_212520, CPAR2_212560,
CPAR2_212570, CPAR2_212580, CPAR2_212590, CPAR2_212680, CPAR2_212750, CPAR2_212780, CPAR2_212850, CPAR2_212910, CPAR2_212940, CPAR2_213020, CPAR2_213030, CPAR2_213100, CPAR2_213120, CPAR2_213150, CPAR2_213160, CPAR2_213170, CPAR2_213190, CPAR2_213210, CPAR2_213290, CPAR2_213310, CPAR2_213320, CPAR2_213340, CPAR2_213350, CPAR2_213410, CPAR2_213480,
CPAR2_213500, CPAR2_213550, CPAR2_213560, CPAR2_213570, NDT80, CPAR2_213650, CPAR2_213680, CPAR2_213700, CPAR2_213760, CPAR2_213780, CPAR2_213820, CPAR2_213830, CPAR2_213900, CPAR2_213910, CPAR2_213950, CPAR2_214030, CPAR2_214050, CPAR2_214090, CPAR2_214170, CPAR2_300060, CPAR2_300090, CPAR2_300110, CSA1, CPAR2_300130, CPAR2_300160,
CPAR2_300270, CPAR2_300280, CPAR2_300300, CPAR2_300390, CPAR2_300430, CPAR2_300440, CPAR2_300450, CPAR2_300460, CPAR2_300590, CPAR2_300690, CPAR2_300770, CPAR2_300820, CPAR2_300880, CPAR2_300890, CPAR2_300910, CPAR2_300930, CPAR2_300970, CPAR2_301020, CPAR2_301030, CPAR2_301060, CPAR2_301100, CPAR2_301110, CPAR2_301170, CPAR2_301180, CPAR2_301410,
CPAR2_301420, CPAR2_301470, CPAR2_301490, CPAR2_301510, CPAR2_301520, SSR1, CPAR2_301550, CPAR2_301570, CPAR2_301580, CPAR2_301640, CPAR2_301650, CPAR2_301700, CPAR2_301730, CPAR2_301810, CPAR2_301830, CPAR2_301840, CPAR2_301900, CPAR2_301950, CPAR2_301960, CPAR2_302030, CPAR2_302040, CPAR2_302160, CPAR2_302190, CPAR2_302230, CPAR2_302260,
CPAR2_302290, CPAR2_302300, CPAR2_302330, CPAR2_302360, CPAR2_302380, CPAR2_302390, CPAR2_302410, CPAR2_302420, CPAR2_302460, CPAR2_302500, CPAR2_302540, CPAR2_302560, CPAR2_302580, CPAR2_302640, CPAR2_302660, CPAR2_302670, CPAR2_302680, CPAR2_302690, CPAR2_302850, CPAR2_302950, CPAR2_302960, CPAR2_303080, CPAR2_303090, CPAR2_303100, CPAR2_303110,
CPAR2_303120, CPAR2_303160, CPAR2_303180, CPAR2_303200, CPAR2_303210, CPAR2_303260, CPAR2_303300, CPAR2_303340, CPAR2_303380, CPAR2_303490, CPAR2_303500, CPAR2_303580, CPAR2_303610, CPAR2_303630, CPAR2_303650, CPAR2_303660, CPAR2_303670, CPAR2_303710, CPAR2_303820, CPAR2_303950, CPAR2_303960, CPAR2_303970, CPAR2_303980, CPAR2_304000, CPAR2_304030,
CPAR2_304070, CPAR2_304190, CPAR2_304210, CPAR2_304220, CPAR2_304300, CPAR2_400040, CPAR2_400060, CPAR2_400090, CPAR2_400160, CPAR2_400220, CPAR2_400310, CPAR2_400320, CPAR2_400340, CPAR2_400380, CPAR2_400390, CPAR2_400400, CPAR2_400470, CPAR2_400480, CPAR2_400490, CPAR2_400550, CPAR2_400580, CPAR2_400690, CPAR2_400700, CPAR2_400750, CPAR2_400760,
CPAR2_400770, CPAR2_400930, CPAR2_400950, CPAR2_400960, CPAR2_401010, CPAR2_401070, CPAR2_401140, CPAR2_401150, CPAR2_401170, CPAR2_401180, CPAR2_401260, CPAR2_401290, CPAR2_401360, CPAR2_401400, CPAR2_401430, CPAR2_401440, CPAR2_401480, CPAR2_401520, CPAR2_401570, CPAR2_401610, CPAR2_401620, CPAR2_401660, CPAR2_401740, CPAR2_401810, CPAR2_401870,
CPAR2_401880, CPAR2_401885, CPAR2_401930, CPAR2_401950, CPAR2_402070, CPAR2_402100, CPAR2_402110, CPAR2_402130, CPAR2_402180, CPAR2_402220, CPAR2_402230, CPAR2_402250, CPAR2_402540, CPAR2_402550, CPAR2_402580, CPAR2_402600, CPAR2_402610, CPAR2_402620, CPAR2_402640, CPAR2_402700, CPAR2_402740, CPAR2_402790, CPAR2_402840, CPAR2_402890, CPAR2_402900,
RBT51, CPAR2_402920, CPAR2_402930, CPAR2_402970, CPAR2_403040, CPAR2_403090, CPAR2_403100, CPAR2_403120, CPAR2_403140, CPAR2_403250, CPAR2_403380, CPAR2_403480, CPAR2_403530, CPAR2_403660, CPAR2_403680, CPAR2_403690, CPAR2_403750, CPAR2_403760, CPAR2_403800, CPAR2_403820, CPAR2_403930, CPAR2_403940, CPAR2_404010, CPAR2_404030, CPAR2_404080,
CPAR2_404090, CPAR2_404130, CPAR2_404180, CPAR2_404260, CPAR2_404270, CPAR2_404320, CPAR2_404340, CPAR2_404400, CPAR2_404440, CPAR2_404490, CPAR2_404540, CPAR2_404590, CPAR2_404600, CPAR2_404650, CPAR2_404670, CPAR2_404740, CPAR2_404750, CPAR2_404760, CPAR2_404870, CPAR2_404940, CPAR2_404950, CPAR2_404960, CPAR2_404990, ERG6, CPAR2_405020,
CPAR2_405040, CPAR2_405050, CPAR2_405120, CPAR2_405160, CPAR2_405220, CPAR2_405330, CPAR2_405380, CPAR2_405390, CPAR2_405420, CPAR2_405430, CPAR2_405440, CPAR2_405450, CPAR2_405460, CPAR2_405500, NCE102, CPAR2_405530, CPAR2_405560, CPAR2_405570, CPAR2_405600, CPAR2_405670, CPAR2_405680, CPAR2_405695, CPAR2_405750, CPAR2_405770, CPAR2_405830,
CPAR2_405850, CPAR2_405870, CPAR2_405890, CPAR2_405940, CPAR2_406060, CPAR2_406070, CPAR2_406110, CPAR2_406120, CPAR2_406140, CPAR2_406150, CPAR2_406310, CPAR2_406320, CPAR2_406330, CPAR2_406410, CPAR2_406490, CPAR2_406540, CPAR2_406580, CPAR2_406660, CPAR2_406700, CPAR2_406730, CPAR2_406750, ERG9, CPAR2_406780, CPAR2_406850, CPAR2_406860,
CPAR2_406920, CPAR2_406960, CPAR2_407000, CPAR2_407160, CPAR2_407180, CPAR2_407220, CPAR2_407280, CPAR2_407350, CPAR2_407360, CPAR2_407400, MP65, CPAR2_407420, CPAR2_407430, CPAR2_407470, CPAR2_407550, CPAR2_407560, CPAR2_407570, CPAR2_407600, CPAR2_407610, CPAR2_407650, CPAR2_407690, CPAR2_407760, CPAR2_407770, CPAR2_407820, CPAR2_407850,
CPAR2_407890, CPAR2_407910, CPAR2_407950, CPAR2_407960, CPAR2_500010, CPAR2_500080, CPAR2_500090, CPAR2_500100, CPAR2_500110, CPAR2_500150, CPAR2_500160, CPAR2_500170, CPAR2_500180, CPAR2_500190, CPAR2_500220, CPAR2_500240, CPAR2_500270, CPAR2_500280, CPAR2_500300, CPAR2_500340, CPAR2_500370, CPAR2_500410, CPAR2_500420, CPAR2_500460, CPAR2_500520,
CPAR2_500630, CPAR2_500670, CPAR2_500830, CPAR2_500980, CPAR2_500990, CPAR2_501040, CPAR2_501050, CPAR2_501070, CPAR2_501110, CPAR2_501120, CPAR2_501230, CPAR2_501300, CPAR2_501310, CPAR2_501320, CPAR2_501330, CPAR2_501410, CPAR2_501480, CPAR2_501500, CPAR2_501540, CPAR2_501580, CPAR2_501640, CPAR2_501670, CPAR2_501680, CPAR2_501710, CPAR2_501730,
CPAR2_501845, CPAR2_501860, CPAR2_501870, CPAR2_501910, CPAR2_501920, CPAR2_501930, CPAR2_501950, CPAR2_501960, CPAR2_501970, CPAR2_501990, CPAR2_502040, CPAR2_502060, CPAR2_502070, CHT22, CHT21, CPAR2_502180, CPAR2_502210, CPAR2_502280, CPAR2_502300, CPAR2_502350, CPAR2_502360, CPAR2_502380, CPAR2_502420, CPAR2_502540, CPAR2_502610,
CPAR2_502670, CPAR2_502700, CPAR2_502900, CPAR2_502910, ERG4, CPAR2_503020, CPAR2_503050, CPAR2_503100, CPAR2_503110, CPAR2_503160, CPAR2_503220, CPAR2_503290, CPAR2_503370, CPAR2_503420, CPAR2_503470, CPAR2_503495, CPAR2_503550, CPAR2_503610, CPAR2_503760, CPAR2_503900, CPAR2_503930, CPAR2_504020, CPAR2_504160, CPAR2_504170, CPAR2_504190,
CPAR2_600020, CPAR2_600100, CPAR2_600110, CPAR2_600130, CPAR2_600210, CPAR2_600240, CPAR2_600320, CPAR2_600360, CPAR2_600380, CPAR2_600410, CPAR2_600460, CPAR2_600470, CPAR2_600520, CPAR2_600540, CPAR2_600570, CPAR2_600610, CPAR2_600630, CPAR2_600670, CPAR2_600690, CPAR2_600840, CPAR2_600900, CPAR2_600980, ARR3, CPAR2_601080, CPAR2_601100,
CPAR2_601120, CPAR2_601240, CPAR2_601250, CPAR2_601260, CPAR2_601290, CPAR2_601310, CPAR2_601320, CPAR2_601360, CPAR2_601400, CPAR2_601420, CPAR2_601430, CPAR2_601460, CPAR2_601470, CPAR2_601510, CPAR2_601540, CPAR2_601550, CPAR2_601580, CPAR2_601590, CPAR2_601640, CPAR2_601830, CPAR2_601850, CPAR2_601890, CPAR2_601900, CPAR2_601920, CPAR2_601940,
CPAR2_601980, CPAR2_602020, CPAR2_602040, CPAR2_602050, CPAR2_602100, CPAR2_602110, CPAR2_602160, CPAR2_602180, CPAR2_602230, CPAR2_602250, CPAR2_602330, CPAR2_602340, CPAR2_602350, CPAR2_602400, CPAR2_602420, CPAR2_602430, CPAR2_602480, CPAR2_602500, CPAR2_602520, CPAR2_602550, CPAR2_602580, CPAR2_602600, CPAR2_602870, CPAR2_602880, CPAR2_602990,
CPAR2_603040, CPAR2_603060, CPAR2_603070, CPAR2_603170, CPAR2_603180, CPAR2_603240, CPAR2_603260, CPAR2_603390, CPAR2_603410, CPAR2_603420, CPAR2_603460, CPAR2_603480, CPAR2_603490, CPAR2_603550, CPAR2_603590, CPAR2_603630, CPAR2_603680, CPAR2_603700, CPAR2_603720, FAD2, CPAR2_700040, CPAR2_700060, CPAR2_700070, CPAR2_700230, CPAR2_700420,
CPAR2_700450, CPAR2_700510, CPAR2_700530, CPAR2_700550, CPAR2_700560, CPAR2_700580, CPAR2_700740, CPAR2_700750, CPAR2_700760, CPAR2_700790, CPAR2_700920, CPAR2_700980, CPAR2_701030, CPAR2_701080, CPAR2_701110, CPAR2_701170, CPAR2_701200, CPAR2_701270, CPAR2_701320, CPAR2_701330, CPAR2_701340, CPAR2_701360, CPAR2_701370, CPAR2_701400, CPAR2_701430,
CPAR2_701460, CPAR2_701490, CPAR2_701640, CPAR2_701650, CPAR2_701860, CPAR2_701870, CPAR2_701940, CPAR2_702020, CPAR2_702040, CPAR2_702060, CPAR2_702080, CPAR2_702100, CPAR2_702140, CPAR2_702220, CPAR2_702280, CPAR2_702330, CPAR2_702460, CPAR2_702510, CPAR2_702560, CPAR2_702580, CPAR2_702670, CPAR2_702700, CPAR2_702710, CPAR2_702760, CPAR2_702770,
CPAR2_702780, CPAR2_702800, CPAR2_702810, CPAR2_702820, CPAR2_702830, CPAR2_702850, CPAR2_702930, CPAR2_702960, CPAR2_702970, CPAR2_703020, CPAR2_703070, CPAR2_703120, CPAR2_703150, CPAR2_703220, CPAR2_703370, CPAR2_703460, CPAR2_703460.1, CPAR2_703480, CPAR2_703520, CPAR2_703530, CPAR2_703610, CPAR2_703620, CPAR2_703690, CPAR2_703740, CPAR2_703750,
CPAR2_703800, CPAR2_703820, CPAR2_703850, CPAR2_703910, CPAR2_703960, CPAR2_703980, CPAR2_704010, CPAR2_704020, CPAR2_704090, CPAR2_704180, CPAR2_704240, CPAR2_704310, CPAR2_800050, CPAR2_800170, CPAR2_800190, GZF3, CPAR2_800280, CPAR2_800310, CPAR2_800400, CPAR2_800430, CPAR2_800440, CPAR2_800450, CPAR2_800470, CPAR2_800550, CPAR2_800560,
CPAR2_800580, CPAR2_800620, CPAR2_800640, CPAR2_800660, CPAR2_800680, CPAR2_800760, CPAR2_800770, CPAR2_800780, DAL81, CPAR2_800960, CPAR2_801020, CPAR2_801050, CPAR2_801080, CPAR2_801100, CPAR2_801150, CPAR2_801170, CPAR2_801190, CPAR2_801230, CPAR2_801240, CPAR2_801330, CPAR2_801360, CPAR2_801380, CPAR2_801390, CPAR2_801420, CPAR2_801430,
CPAR2_801440, CPAR2_801470, CPAR2_801530, CPAR2_801600, CPAR2_801610, CPAR2_801650, CPAR2_801680, CPAR2_801690, CPAR2_801700, CPAR2_801740, CPAR2_801760, CPAR2_801790, CPAR2_801850, CPAR2_801880, CPAR2_801900, CPAR2_801930, CPAR2_801950, CPAR2_801980, CPAR2_802050, CPAR2_802070, CPAR2_802090, CPAR2_802130, CPAR2_802210, CPAR2_802280, CPAR2_802330,
CPAR2_802380, CPAR2_802400, CPAR2_802420, CPAR2_802430, CPAR2_802450, CPAR2_802460, CPAR2_802480, CPAR2_802490, CPAR2_802550, CPAR2_802590, CPAR2_802640, CPAR2_802660, CPAR2_802720, CPAR2_802730, CPAR2_802740, CPAR2_802820, CPAR2_802860, CPAR2_802870, CPAR2_802880, CPAR2_802950, CPAR2_802960, CPAR2_803040, CPAR2_803070, CPAR2_803150, CPAR2_803160,
CPAR2_803180, CPAR2_803200, CPAR2_803220, CPAR2_803270, CPAR2_803290, CPAR2_803300, CPAR2_803320, CPAR2_803330, CPAR2_803340, CPAR2_803360, CPAR2_803460, CPAR2_803470, CPAR2_803520, CPAR2_803560, CPAR2_803570, CPAR2_803630, CPAR2_803680, CPAR2_803700, CPAR2_803730, CPAR2_803780, CPAR2_803800, CPAR2_803830, CPAR2_803860, CPAR2_803930, CPAR2_803940,
CPAR2_803950, CPAR2_803990, CPAR2_804060, CPAR2_804090, CPAR2_804130, CPAR2_804200, CPAR2_804220, CPAR2_804230, CPAR2_804260, CPAR2_804300, CPAR2_804410, CPAR2_804420, CPAR2_804440, CPAR2_804490, CPAR2_804500, CPAR2_804520, CPAR2_804550, CPAR2_804580, CPAR2_804630, CPAR2_804640, CPAR2_804660, CPAR2_804690, CPAR2_804790, CPAR2_804810, CPAR2_804830,
CPAR2_804940, CPAR2_805050, CPAR2_805070, CPAR2_805080, CPAR2_805170, CPAR2_805220, CPAR2_805240, CPAR2_805250, CPAR2_805260, CPAR2_805300, CPAR2_805310, CPAR2_805350, CPAR2_805370, CPAR2_805440, CPAR2_805510, CPAR2_805540, CPAR2_805560, CPAR2_805650, CPAR2_805670, CPAR2_805680, CPAR2_805690, CPAR2_805700, CPAR2_805710, CPAR2_805740, CPAR2_805780,
CPAR2_805790, CPAR2_805800, CPAR2_805810, CPAR2_805830, CPAR2_805850, CPAR2_805870, CPAR2_805900, CPAR2_805910, CPAR2_805950, CPAR2_805960, CPAR2_805970, CPAR2_805980, CPAR2_806000, CPAR2_806100, CPAR2_806220, CPAR2_806320, CPAR2_806360, CPAR2_806370, CPAR2_806480, CPAR2_806530, CPAR2_806560, CPAR2_806600, CPAR2_806640, CPAR2_806680, CPAR2_806690,
CPAR2_806740, CPAR2_806780, CPAR2_806790, CPAR2_806800, CPAR2_806900, CPAR2_806910, CPAR2_806970, CPAR2_806980, CPAR2_807060, CPAR2_807130, CPAR2_807140, CPAR2_807180, CPAR2_807290, CPAR2_807310, CPAR2_807340, CPAR2_807350, CPAR2_807390, CPAR2_807410, CPAR2_807440, CPAR2_807480, CPAR2_807520, CPAR2_807550, CPAR2_807560, CPAR2_807570, CPAR2_807590,
CPAR2_807670, CPAR2_807680, CPAR2_807730, CPAR2_807790, CPAR2_807800, CPAR2_807830, CPAR2_807880, CPAR2_807890, CPAR2_807940, CPAR2_807960, CPAR2_808010, CPAR2_808040, CPAR2_808080, CPAR2_808110, CPAR2_808190, CPAR2_808200, CPAR2_808290, CPAR2_808310, CPAR2_808470, CPAR2_808480, CPAR2_808520, CPAR2_808550, CPAR2_808650, CPAR2_808690, CPAR2_808730,
CPAR2_808760, CPAR2_808770, CPAR2_808810, CPAR2_808830, CPAR2_808870, CPAR2_808970, CPAR2_809000, CPAR2_809020, CPAR2_809040, CPH1, DBF2, FAS2, FAV2, FAV3, FET3, FRP1, FTR1, GCD11, GLC7, HIS1, KRE1, LAG1, LIP2, LSC1, MGM101,
MIP1, MNT2, MRR1, OCH1, PCL1, PDB1, PDI1, PDR16, PIF1, PMA1, REI1, RPA190, RPO41, RTA3, SAPP1, SAPP2, SCR2, SLS1, SUP35, VAS1, VID27, XOG1, YHM2
